Reaction catalysed:
- UDP-glucose + an arylamine = UDP + an N-D-glucosylarylamine

This is EC 2.4.1.71, arylamine glucosyltransferase.
Other names: UDP glucose-arylamine glucosyltransferase
Class: Transferases (EC 2.-.-.-) > Glycosyltransferases (EC 2.4.-.-) > Hexosyltransferases (EC 2.4.1.-)
